ANGPTL3 (angiopoietin-like 3)
Signalling relations curated in SPIKE. Organism: Homo sapiens.

- Interacts with: ITGAV (Y2H) [PMID 11877390, 17145710]